Relations of Homo sapiens FAM86C1P in Comparative Toxicogenomics Database, through Pathway Commons

FAM86C1P is affected by 17beta-estradiol [PMID 23019147, 31614463]; Arsenic [PMID 32525701]; Copper [PMID 20971185]; acrylamide [PMID 32763439]; all-trans-retinoic acid [PMID 23724009, 33167477]; benzo[a]pyrene diol epoxide I [PMID 20382639]; bisphenol A [PMID 36232920]; bortezomib [PMID 20977926]; copper(II) sulfate [PMID 19549813]; cylindrospermopsin [PMID 24921660]; dicrotophos [PMID 28302478]; doxorubicin [PMID 29803840]; iron dichloride [PMID 35984750]; perfluorononanoic acid [PMID 32588087]; sunitinib [PMID 31533062]; testosterone [PMID 33359661]; tunicamycin [PMID 29453283]; urethane [PMID 28818685].